One subsystem of iCstrKCNa01FB23 (BioModels MODEL2304270005), a genome-scale metabolic model of Corynebacterium striatum: 7 reactions and 10 genes.

1. NAD diphosphatase, EC 3.6.1.9
   H2O + NAD+ -> AMP + 2 H+ + NMN  (cytosol)
   Genes: WP_086891529 or WP_086891828

2. Nicotinamide-nucleotide adenylyltransferase, EC 2.7.7.18
   ATP + H+ + NMN -> NAD+ + Diphosphate  (cytosol)

3. NAD kinase, EC 2.7.1.23
   ATP + NAD+ -> ADP + H+ + NADP+  (cytosol)
   Genes: WP_086891347

4. Nicotinic acid mononucleotide pyrophosphorylase, EC 6.3.4.21
   ATP + H2O + Nicotinate + 5-Phospho-alpha-D-ribose 1-diphosphate -> ADP + Nicotinate D-ribonucleotide + Phosphate + Diphosphate  (cytosol)
   Genes: WP_086892351

5. Nicotinate-nucleotide adenylyltransferase, EC 2.7.7.18
   ATP + H+ + Nicotinate D-ribonucleotide <-> Deamino-NAD+ + Diphosphate  (cytosol)
   Genes: WP_086890894

6. Succinate-semialdehyde dehydrogenase (NAD), EC 1.2.1.24
   H2O + NAD+ + Succinic semialdehyde -> 2 H+ + NADH + Succinate  (cytosol)
   Genes: WP_086890505 or WP_086890509 or WP_086891871 or (WP_086890337 and WP_086891667)

7. Succinate-semialdehyde dehydrogenase (NADP), EC 1.2.1.79
   H2O + NADP+ + Succinic semialdehyde -> 2 H+ + NADPH + Succinate  (cytosol)
   Genes: WP_086890337 or WP_086890505 or WP_086890509 or WP_086891667 or WP_086891871 or (WP_086890337 and WP_086891667)

Genes: WP_086891529, WP_086891828, WP_086891347, WP_086892351, WP_086890894, WP_086890505, WP_086890509, WP_086891871, WP_086890337, WP_086891667

Subsystem: Nicotinate and nicotinamide metabolism